Relations of Homo sapiens ASAH2 in Comparative Toxicogenomics Database, through Pathway Commons
This database curates links between chemicals and genes. Its gene-to-gene pairs are inferred by rule, often only because both genes are linked to the same chemical, so the cited papers may not show a direct effect.

ASAH2 controls expression of BCL2.
ASAH2 controls production of N-hexadecanoylsphingosine [PMID 15946935].
ASAH2 is affected by Arsenic Trioxide [PMID 25258189]; CGP 52608 [PMID 28238834]; N,N-dimethylsphingosine [PMID 15498114]; aflatoxin B1 [PMID 27153756]; benzo[a]pyrene [PMID 27901495]; bisphenol A [PMID 30951980, 31715268, 35598803]; disodium selenite [PMID 24383545]; doxorubicin [PMID 29803840]; leflunomide [PMID 28988120]; tris(2-butoxyethyl) phosphate [PMID 29024780]; valproic acid [PMID 29154799].
ASAH2 is in a complex with RORA.